MNXR160618: Poly 3 hydroxyalkanoate polymerase R 3 Hydroxypentanoyl CoA

Reaction: C50 Medium chain length aliphatic Polyhydroxyalkanoate + CoA = Pre existent Polyhydroxyalkanoate granule + 3 Hydroxpypentoyl CoA
Not balanced or not checked.
Compounds:
- C50 Medium chain length aliphatic Polyhydroxyalkanoate (MNXM1092047; biggM:C50aPHA)
- CoA (MNXM727276; chebi:57287), C21H32N7O16P3S, charge -4, SMILES CC(C)(COP(=O)([O-])OP(=O)([O-])OC[C@H]1O[C@@H](N2C=NC3=C2N=CN=C3N)[C@H](O)[C@@H]1OP(=O)([O-])[O-])[C@@H](O)C(=O)NCCC(=O)NCCS
- Pre existent Polyhydroxyalkanoate granule (MNXM1092425; biggM:PHAg)
- 3 Hydroxpypentoyl CoA (MNXM1092466; biggM:R_3hptcoa)

The same reaction in each source database:
- BiGG PHAPC50 (Poly 3 hydroxyalkanoate polymerase R 3 Hydroxypentanoyl CoA): Coenzyme A + C50 Medium chain length aliphatic Polyhydroxyalkanoate = Pre existent Polyhydroxyalkanoate granule + 3 Hydroxpypentoyl CoA
